Type: synthetic organic

Targets:
- δ receptor [OPRD1] (antagonist; pKi 9.8; human; PMID 22194444, 29524334)
- μ receptor [OPRM1] (agonist; pKi 7.8; human; PMID 22194444, 29524334)

Ligand: UFP-505